LEP (leptin)
Signalling relations curated in SPIKE. Organism: Homo sapiens.

Member of: Class-I helical cytokines (family)
Upstream: HIF1A/ARNT regulates (effect not stated) LEP by transcription regulation [Ambrosini 2002, PMID 12084725]